A KEGG ortholog group

## Reactions catalysed
* trans-Aconitate <=> cis-Aconitate (R02244)

## Pathways
* C5-Branched dibasic acid metabolism (map00660)
* Metabolic pathways (map01100)

## Functional classification
* Enzymes > 5. Isomerases > 5.3  Intramolecular oxidoreductases > 5.3.3  Transposing C=C bonds > 5.3.3.7  this ortholog

Name of this ortholog: aconitate Delta-isomerase
KEGG ortholog K22002
Symbol: ADI1
EC: 5.3.3.7

## Cross-references
* GO: 0047614

## References
* Geiser E et al. Ustilago maydis produces itaconic acid via the unusual intermediate trans-aconitate. Microb Biotechnol 9:116-26 (2016) PMID:26639528
